Reaction: 1-(3-Pyridinyl)-1,4-butanediol <=> gamma-Hydroxy-3-pyridinebutanoate
KEGG reaction R09440

[Equation]
1-(3-Pyridinyl)-1,4-butanediol <=> gamma-Hydroxy-3-pyridinebutanoate

[Compounds]
- gamma-Hydroxy-3-pyridinebutanoate (C19579, C9H11NO3)
- 1-(3-Pyridinyl)-1,4-butanediol (C19582, C9H13NO2)

[Substrate-product pairs]
- gamma-Hydroxy-3-pyridinebutanoate / 1-(3-Pyridinyl)-1,4-butanediol (RC00651)

[Pathways]
- Metabolism of xenobiotics by cytochrome P450 (map00980)
